Very-long-chain-fatty-acids (cpd36825) in ModelSEED biochemistry

formula C23H44O2R, charge -1; SMILES *CCCCCCCCCCCCCCCCCCCCCCC(=O)[O-]

Synonyms: VLCFA; a very-long-chain 2,3,4-saturated fatty acid; a very-long-chain fatty acid

MetaCyc Very-Long-Chain-234-Saturated-FAs, Very-long-chain-fatty-acids

Consumed in:
- ATP + CoA + Very-long-chain-fatty-acids <=> PPi + AMP + VERY-LONG-CHAIN-FATTY-ACYL-COA (rxn40564, EC 6.2.1.3)
- ATP + CoA + Very-long-chain-fatty-acids <=> PPi + AMP + Very-long-Chain-234-Saturated-acyl-CoAs (rxn59865)